MNXR135986: Phosphatidylserine syntase (n-C14:0)

Reaction: CMP + phosphatidylserine ditetradecanoyl = CDP-1,2-ditetradecanoylglycerol + L-serine
Not balanced or not checked.
Compounds:
- CMP (MNXM1103302; chebi:60377), C9H12N3O8P, charge -2, SMILES NC1=NC(=O)N([C@@H]2O[C@H](COP(=O)([O-])[O-])[C@@H](O)[C@H]2O)C=C1
- phosphatidylserine ditetradecanoyl (MNXM92581; seedM:cpd15553)
- CDP-1,2-ditetradecanoylglycerol (MNXM736330; seedM:cpd15423)
- L-serine (MNXM737787; chebi:33384), C3H7NO3, charge 0, SMILES [NH3+][C@@H](CO)C(=O)[O-]
EC numbers: 2.7.8.8 (CDP-diacylglycerol--serine O-phosphatidyltransferase)

The same reaction in each source database:
- ModelSEED rxn09206 (Phosphatidylserine syntase (n-C14:0); PSSA140): L-Serine + CDP-1,2-ditetradecanoylglycerol = CMP + 2 H+ + phosphatidylserine ditetradecanoyl
